HES5 (hairy and enhancer of split 5 (Drosophila))
Signalling relations curated in SPIKE. Organism: Homo sapiens.

- Upstream: ATOH1 activates (+) HES5 by physical interaction [Hawkins 2004, PMID 15358736]
- Upstream: NOTCH1 activates (+) HES5 by transcription regulation [Daudet 2007, PMID 17537801] [Yamamoto 2006, PMID 16283144]
- Upstream: RBPJ inhibits (-) HES5 by transcription regulation
- Upstream: notch1-rbpsuh activates (+) HES5 by transcription regulation [Callahan 2000, PMID 10637481] [Arnett 2010, PMID 20972443]
- Downstream: HES5 inhibits (-) ATOH1 by physical interaction [Hawkins 2004, PMID 15358736]
- Interacts with: ATOH1 [PMID 14757642]; STAT3 [PMID 15156153]; PER3 [PMID 17006542]; JAK2 [PMID 15156153]